UNG: innate immunity interactions
Curated in InnateDB. Organism: Homo sapiens.

APP physically associates with UNG (physical association). protein array, PMID 21832049